PYGL (Homo sapiens): relations recorded in Recon X
Pathway Commons derived these pairs by rule from the database's reactions. Any PMIDs belong to those reactions, and may not test the pair.

PYGL catalyses a step that follows the step catalysed by ATP6V0A1 [PMID 2667896, 3346228, 10224039, 10949035, 12628346, 17662945]; ATP6V0A2 [PMID 2667896, 3346228, 10224039, 10949035, 12628346, 17662945]; ATP6V0A4 [PMID 2667896, 3346228, 10224039, 10949035, 12628346, 17662945]; ATP6V0B [PMID 2667896, 3346228, 10224039, 10949035, 12628346, 17662945]; ATP6V0C [PMID 2667896, 3346228, 10224039, 10949035, 12628346, 17662945]; ATP6V0D1 [PMID 2667896, 3346228, 10224039, 10949035, 12628346, 17662945]; ATP6V0D2 [PMID 2667896, 3346228, 10224039, 10949035, 12628346, 17662945]; ATP6V0E1 [PMID 2667896, 3346228, 10224039, 10949035, 12628346, 17662945]; ATP6V1A [PMID 2667896, 3346228, 10224039, 10949035, 12628346, 17662945]; ATP6V1B1 [PMID 2667896, 3346228, 10224039, 10949035, 12628346, 17662945]; ATP6V1B2 [PMID 2667896, 3346228, 10224039, 10949035, 12628346, 17662945]; ATP6V1C1 [PMID 2667896, 3346228, 10224039, 10949035, 12628346, 17662945]; ATP6V1C2 [PMID 2667896, 3346228, 10224039, 10949035, 12628346, 17662945]; ATP6V1D [PMID 2667896, 3346228, 10224039, 10949035, 12628346, 17662945]; ATP6V1E1 [PMID 2667896, 3346228, 10224039, 10949035, 12628346, 17662945]; ATP6V1E2 [PMID 2667896, 3346228, 10224039, 10949035, 12628346, 17662945]; ATP6V1F [PMID 2667896, 3346228, 10224039, 10949035, 12628346, 17662945]; ATP6V1G1 [PMID 2667896, 3346228, 10224039, 10949035, 12628346, 17662945]; ATP6V1G2 [PMID 2667896, 3346228, 10224039, 10949035, 12628346, 17662945]; ATP6V1G3 [PMID 2667896, 3346228, 10224039, 10949035, 12628346, 17662945]; ATP6V1H [PMID 2667896, 3346228, 10224039, 10949035, 12628346, 17662945]; PPA1 [PMID 656444, 2667896, 3346228, 4130389, 6022858, 9536091 and 6 more]; SLC25A20 [PMID 3346228, 8691743]; TCIRG1 [PMID 2667896, 3346228, 10224039, 10949035, 12628346, 17662945].
PYGL catalyses a step that precedes the step catalysed by ACO1 [PMID 3346228, 7061426, 7150652, 8717435, 16906315]; ACO2 [PMID 3346228, 7061426, 7150652, 8717435, 16906315]; ACSL1 [PMID 3346228, 7061426, 7150652, 8717435, 16906315]; ACSL3 [PMID 3346228, 7061426, 7150652, 8717435, 16906315]; ACSL4 [PMID 3346228, 7061426, 7150652, 8717435, 16906315]; ACSL5 [PMID 3346228, 7061426, 7150652, 8717435, 16906315]; AKR1A1 [PMID 3346228, 9823300, 12071861]; AKR1B1 [PMID 3346228, 9823300, 12071861]; AKR7A2 [PMID 3346228, 9823300, 12071861]; GYG1 [PMID 3346228, 8602861, 9857012, 15238248]; GYG2 [PMID 3346228, 8602861, 9857012, 15238248]; GYS1 [PMID 3346228, 8602861, 9857012, 15238248]; GYS2 [PMID 3346228, 8602861, 9857012, 15238248]; HK1 [PMID 3346228]; HK2 [PMID 3346228]; HK3 [PMID 3346228]; HKDC1 [PMID 3346228]; PGM1 [PMID 2533352, 3346228, 4829444, 9536091]; PGM2 [PMID 2533352, 3346228, 4829444, 9536091]; SLC27A2 [PMID 3346228, 7061426, 7150652, 8717435, 16906315]; SLC2A1 [PMID 1701966, 2182619, 2656669, 3103217, 3170580, 3346228 and 25 more]; SLC2A10 [PMID 1701966, 2182619, 2656669, 3103217, 3170580, 3346228 and 24 more]; SLC2A11 [PMID 1701966, 2182619, 2656669, 3103217, 3170580, 3346228 and 24 more]; SLC2A12 [PMID 1701966, 2182619, 2656669, 3103217, 3170580, 3346228 and 24 more]; SLC2A14 [PMID 1701966, 2182619, 2656669, 3103217, 3170580, 3346228 and 24 more].
PYGL catalyses a step that precedes the step catalysed by SLC2A2 [PMID 1701966, 2182619, 2656669, 3103217, 3170580, 3346228 and 24 more]; SLC2A3 [PMID 1701966, 2182619, 2656669, 3103217, 3170580, 3346228 and 24 more]; SLC2A4 [PMID 1701966, 2182619, 2656669, 3103217, 3170580, 3346228 and 24 more]; SLC2A6 [PMID 1701966, 2182619, 2656669, 3103217, 3170580, 3346228 and 24 more]; SLC2A7 [PMID 1701966, 2182619, 2656669, 3103217, 3170580, 3346228 and 24 more]; SLC2A8 [PMID 1701966, 2182619, 2656669, 3103217, 3170580, 3346228 and 24 more]; SLC2A9 [PMID 1701966, 2182619, 2656669, 3103217, 3170580, 3346228 and 24 more]; SLC5A1 [PMID 2490366, 3346228, 8063771, 11024018, 11034615, 12748858]; SLC5A10 [PMID 1372904, 1415574, 3346228, 7537337, 7789985, 8282810 and 4 more]; SLC5A12 [PMID 1372904, 1415574, 3346228, 7537337, 7789985, 8282810 and 4 more]; SLC5A2 [PMID 1372904, 1415574, 3346228, 7537337, 7789985, 8282810 and 4 more]; SLC5A3 [PMID 1372904, 1415574, 3346228, 7537337, 7789985, 8282810 and 4 more]; SLC5A9 [PMID 1372904, 1415574, 3346228, 7537337, 7789985, 8282810 and 4 more]; UGP2 [PMID 2667896, 3346228, 5348606, 5427280, 8631325, 9119383 and 2 more].
PYGL controls consumption of hydrogenphosphate [PMID 2667896, 3346228, 9536091, 10949035].
PYGL controls production of D-glucopyranose [PMID 3346228]; alpha-D-glucose 1-phosphate(2-) [PMID 3346228, 9536091].